Organism: Homo sapiens

Regulation collected from pathway and interaction resources:
1. AR (Androgen receptor) regulates transcription of [this gene product] [HTRIdb; PMID 20610535]
2. FOXP3 (Forkhead box protein P3) regulates transcription of [this gene product] [HTRIdb; PMID 20554955]
3. Binding partners, no direction known: GABARAP [HPRD, SPIKE; PMID 16169070, 17145710]; PDLIM1 [HPRD, SPIKE; PMID 16169070, 17145710]

Intercellular roles and location: intracellular

Target: PGS1
Identifier: Q32NB8
Protein name: CDP-diacylglycerol--glycerol-3-phosphate 3-phosphatidyltransferase, mitochondrial